A KEGG ortholog group

Pathways
  Cell cycle - yeast (map04111)

Functional classification
  Transcription factors > Eukaryotic Type > Zinc finger > Cys2His2 developmental/cell cycle regulators, Egr/Krox

Name of this ortholog: regulatory protein SWI5
KEGG ortholog K09202
Symbol: SWI5

Genes in model organisms
  Saccharomyces cerevisiae (budding yeast): SWI5

References
  Moll T et al. The role of phosphorylation and the CDC28 protein kinase in cell cycle-regulated  nuclear import of the S. cerevisiae transcription factor SWI5. Cell 66:743-58 (1991) PMID:1652372
  McBride HJ et al. Distinct regions of the Swi5 and Ace2 transcription factors are required for specific gene activation. J Biol Chem 274:21029-36 (1999) doi:10.1074/jbc.274.30.21029
  Ubersax JA et al. Targets of the cyclin-dependent kinase Cdk1. Nature 425:859-64 (2003) doi:10.1038/nature02062
